Schematic summary of the possible mechanism for GLCCI1 in glucocorticoids pathway
Effects of Glucocorticoid-Induced Transcript 1 Gene Deficiency on Glucocorticoid Activation in Asthmatic Mice. Cheng-Ping Hu, et al. Chin Med J (Engl). 2018 Dec 5;131(23):2817-2826. PMC6278198, F5

Schematic summary of the possible mechanism for GLCCI1 in glucocorticoids pathway. GLCCI1 might modulate the formation of GC-GR complex or the activation of GR. GLCCI1 deficiency leads to less activation of GR, leading to less improvement of MKP-1 pathway, more obvious phosphorylation of p38 MAPK and less inhibition for the pro-inflammatory genes under glucocorticoids, which induce poor response to glucocorticoids in asthma. GC: Glucocorticoid; GR: Glucocorticoid receptor; GRE: Glucocorticoid response element; HSP 90: Heat shock protein 90; MKP-1: Mitogen-activated protein kinase phosphatase-1; MAPK: Mitogen-activated protein kinase; TNF-α: Tumor necrosis factor-α; IL-6: Interleukin-6; IL-1β: Interleukin-1β.

Automatic matches of the figure's words to Homo sapiens gene names (unchecked): GC, GLCCI1, GCGR, IL1B
